5-Phosphooxy-L-lysine
KEGG compound C03366
Also called: (5R)-5-Phosphooxy-L-lysine; 5-Phosphonooxy-L-lysine; O-Phosphohydroxy-L-lysine; (5R)-5-Phosphonooxy-L-lysine

[Properties]
- Formula: C6H15N2O6P
- Exact mass: 242.0668
- Mol weight: 242.17

[Reactions]
- GTP + L-Hydroxylysine <=> GDP + 5-Phosphooxy-L-lysine (R03378, EC 2.7.1.81)
- 5-Phosphooxy-L-lysine + H2O <=> L-2-Aminoadipate 6-semialdehyde + Ammonia + Orthophosphate (R10270, EC 4.2.3.134)

[Pathways]
- Lysine degradation (map00310)
- Metabolic pathways (map01100)

[Cross-references]
- PubChem: 6203
- ChEBI: 16752
- J-GLOBAL: J2.741.593H
